Pathway figure: PI3K/PTEN/AKT pathway dysregulation in prostate tumor cells
Paper: Myeloid‐derived cells in prostate cancer progression: phenotype and prospective therapies. Zoila Lopez‐Bujanda, et al. J Leukoc Biol. 2017 Aug;102(2):393-406. PMC6608078, F2
Automatic matches of the figure's words to Homo sapiens gene names (unchecked): PTEN, HSPA5, ATF6, XBP1, IL6ST

Caption: Effects of PI3K/PTEN/AKT pathway dysregulation in prostate tumor cells. The noncanonical activation of AKT via IL‐6 signaling, ROS accumulation, and ER stress response in prostate cancer tumor cells is illustrated. Increased PI3K/PTEN/AKT pathway activation leads to prostate tumor cell survival (i.e., increased angiogenesis/lipid biosynthesis and decreased apoptosis) and the recruitment of myeloid cells. Binding of IL‐6 to its receptor activates JAK, which leads to the phosphorylation of PI3K and, ultimately, to AKT signaling. Accumulation of ROS can also indirectly mediate AKT phosphorylation by down‐regulating PTEN, which leads to unregulated PI3K activity. Finally, the ER stress response may also increase AKT signaling via the dissociation of HSPA5 from the ER sensors (PERK, IRE‐1α, and ATF6), although the precise mechanism(s) by which this occurs are currently unclear. In addition, XBP1s, generated by IRE‐1α RNase activity, increases lipid biosynthesis (saturated FA), which may also activate ER stress and maintain AKT signaling. HSPA5, heat shock protein family A member 5; IL‐6R, IL‐6 receptor; IL6ST, IL‐6 signal transducer.
